Enzyme: 20-oxo-5-O-mycaminosyltylactone 23-monooxygenase
EC 1.14.13.186
Class: Oxidoreductases > Acting on paired donors, with incorporation or reduction of molecular oxygen > With NADH or NADPH as one donor, and incorporation of one atom of oxygen into the other donor
Systematic name: 20-oxo-5-O-beta-mycaminosyltylactone,NADPH:oxygen oxidoreductase (23-hydroxylating)
Also called: tylH1 (gene name)

Reaction:
  20-oxo-5-O-beta-mycaminosyltylactone + NADPH + H+ + O2 = 5-O-beta-mycaminosyltylonolide + NADP+ + H2O

Substrates:
  20-oxo-5-O-beta-mycaminosyltylactone; NADPH; H+; O2

Products:
  5-O-beta-mycaminosyltylonolide; NADP+; H2O

Pathways:
  Biosynthesis of 12-, 14- and 16-membered macrolides (ec00522)
  Biosynthesis of antibiotics (ec01130)

Comment:
  A cytochrome P-450 heme-thiolate enzyme. Involved in the biosynthetic pathway of the macrolide antibiotic tylosin, which is produced by several species of Streptomyces bacteria.

History:
  EC 1.14.13.186 created 2014

References:
  Baltz RH and Seno ET. Properties of Streptomyces fradiae mutants blocked in biosynthesis of the macrolide antibiotic tylosin. Antimicrob Agents Chemother 20:214-25 (1981) PMID:7283418
  Reeves CD et al. Production of hybrid 16-membered macrolides by expressing combinations of polyketide synthase genes in engineered Streptomyces fradiae hosts. Chem Biol 11:1465-72 (2004) PMID:15489173
